Relations of Homo sapiens RPS10 in Comparative Toxicogenomics Database, through Pathway Commons
Pathway Commons computed the links between genes from records about chemicals. Many just mean that two genes share a chemical or a treatment in the cited papers.

RPS10 has its expression controlled by INS [PMID 28628672].
RPS10 has its state changed by AQP7 [PMID 11972053, 32406909]; AQP9 [PMID 11972053, 19341753, 32406909]; AS3MT [PMID 28537708, 32406909]; CTSL [PMID 23968587, 32406909]; GSTO1 [PMID 16930657, 32406909]; OGA; PNP [PMID 12928150, 19248796, 32406909]; SLCO1B1 [PMID 16479312, 32406909].
RPS10 is affected by 3,3',5,5'-tetrabromobisphenol A [PMID 31675489]; 3-isobutyl-1-methyl-7H-xanthine [PMID 28628672]; 4,4'-sulfonyldiphenol [PMID 34186270]; Arsenic [PMID 25304211]; CD437 [PMID 12958071]; Zinc deficiency [PMID 18356318]; aflatoxin B1 [PMID 30157460]; antimycin A [PMID 33512557]; arsenite(3-) [PMID 32406909]; bisphenol A [PMID 25047013, 25181051, 30903817, 32156529, 33243503, 38074096]; bisphenol F [PMID 28628672]; cadmium dichloride [PMID 18261755]; caffeine [PMID 35688186]; chloropicrin [PMID 26352163]; cobalt dichloride [PMID 19376846]; cocaine [PMID 15009677]; decabromodiphenyl ether [PMID 31675489]; dexamethasone [PMID 28628672]; enzyme inhibitor [PMID 23301498]; hydrogen peroxide [PMID 22489041]; indometacin [PMID 28628672]; ivermectin [PMID 32959892]; methylmercury chloride [PMID 28001369]; mifepristone [PMID 17584828]; perfluorooctanoic acid [PMID 26879310].
RPS10 is affected by pesticide [PMID 28396702]; ribonucleotide; rotenone [PMID 33512557]; tris(2-butoxyethyl) phosphate [PMID 29024780].
RPS10 is in a complex with G3BP1.